Curated chemical-gene interactions, Comparative Toxicogenomics Database
Organism: Oryctolagus cuniculus

Effects on cell and tissue processes:
- [isoborneol results in increased intestinal absorption] which results in increased abundance of the compound, in Tissues (PMID 23691437)

Compound: notoginsenoside R1 (MeSH C072936)
